A mathematical model

Component concentrations
  values: HCO3_int = 165 mM, HCO3_ext = 0 mM, Cl_int = 0 mM, Cl_ext = 0 mM
  d(HCO3_int)/dtime = 0
  d(HCO3_ext)/dtime = 1
  d(Cl_int)/dtime = 0
  d(Cl_ext)/dtime = 0

This is Weinstein_2000_AE1 (CellML model, repository biosimulations/biosimulations-physiome).

Publication: PMID 10894785

This is the CellML description of the Weinstein 2000 quantitative model of AE1 (Cl/HCO3 exchanger)
renal ion transport kidney medullary collecting duct